Sphingolipid metabolism in Crypthecodinium cohnii
Subsystem of Berzins2022 - Crypthecodinium cohnii medium scale model (BioModels MODEL2112300001), a genome-scale metabolic model of Crypthecodinium cohnii. It holds 1 reaction.

reaction | equation | compartment | EC | gene rule | PMID
SERPT: Serine C palmitoyltransferase | L-Serine + Palmitoyl-CoA <-> CoA + CO2 + 3-Dehydrosphinganine | cytoplasm | 2.3.1.50 | - | -